(R)-pantothenate biosynthesis in Mycobacterium sp. (strain JLS)

Class: Cofactor biosynthesis

Sub-pathway: (R)-pantoate from 3-methyl-2-oxobutanoate
Step 1 of 2: 3-methyl-2-oxobutanoate hydroxymethyltransferase, gene panB (Mjls_3343), UniProt A3Q1U4, EC 2.1.2.11
  (6R)-5,10-methylene-5,6,7,8-tetrahydrofolate + 3-methyl-2-oxobutanoate + H2O = 2-dehydropantoate + (6S)-5,6,7,8-tetrahydrofolate [RHEA:11824]
  Cofactors: Mg(2+)
  Location: Cytoplasm
  Evidence for the pathway: by sequence model

Sub-pathway: beta-alanine from L-aspartate
Step 1 of 1: Aspartate 1-decarboxylase, gene panD (Mjls_5147), UniProt A3Q6Y4, EC 4.1.1.11
  L-aspartate + H(+) = beta-alanine + CO2 [RHEA:19497]
  Cofactors: pyruvate
  Location: Cytoplasm
  Evidence for the pathway: by sequence model

Sub-pathway: (R)-pantothenate from (R)-pantoate and beta-alanine
Step 1 of 1: Pantothenate synthetase, gene panC (Mjls_5148), UniProt A3Q6Y5, EC 6.3.2.1
  (R)-pantoate + beta-alanine + ATP = (R)-pantothenate + AMP + diphosphate + H(+) [RHEA:10912]
  Location: Cytoplasm
  Evidence for the pathway: by sequence model
